(4R)-4-hydroxy-N-[(2R)-2-hydroxy-very-long-chain-acyl]-1-O-{[6-O-(alpha-D-mannosyl)-1D-myo-inositol-1-O-yl]hydroxyphosphoryl}sphinganine (cpd45307) in ModelSEED biochemistry

formula C53H101NO18PR2, charge -1; SMILES *CCCCCCCCCCCCCCCCCCCCC[C@H](O)C(=O)N[C@@H](COP(=O)([O-])O[C@@H]1[C@H](O)[C@H](O)[C@@H](O)[C@H](O)[C@H]1O[C@H]1O[C@H](CO)[C@@H](O)[C@H](O)[C@@H]1O)[C@H](O)[C@H](O)CCCCCCCCCCCCCC*

Synonyms: VLC-MIPC; a very-long-chain mannosylinositol phospho-(2'R)-2'-hydroxyphytoceramide; a very-long-chain mannosylinositol phospho-alpha-hydroxyphytoceramide; a very-long-chain mannosylinositol-P-alpha-hydroxyphytoceramide

MetaCyc VLC-MIPC

Consumed in:
- H2O + (4R)-4-hydroxy-N-[(2R)-2-hydroxy-very-long-chain-acyl]-1-O-{[6-O-(alpha-D-mannosyl)-1D-myo-inositol-1-O-yl]hydroxyphosphoryl}sphinganine <=> H+ + D-mannosyl-1D-myo-inositol (1)-monophosphate + a very-long-chain (2'R)-2'-hydroxy-phytoceramide (rxn57123)
- L-1-phosphatidyl-inositols + (4R)-4-hydroxy-N-[(2R)-2-hydroxy-very-long-chain-acyl]-1-O-{[6-O-(alpha-D-mannosyl)-1D-myo-inositol-1-O-yl]hydroxyphosphoryl}sphinganine <=> 1,2-Diacyl-sn-glycerol + (4R)-4-hydroxy-N-[(2R)-2-hydroxy-very-long-chain-acyl]-1-O-[hydroxy(6-O-{6-O-[(1D-myo-inositol-1-O-yl)phosphoryl]-alpha-D-mannosyl}-1D-myo-inositol-1-O-yl)hydroxyphosphoryl]sphinganine (rxn58707)